Curated chemical-gene interactions, Comparative Toxicogenomics Database
Organism: Salmo salar

The compound results in increased expression of mRNA:
- CYP11A1, CYP11B, STAR (PMID 17365614)

Compound: Dimethyl Sulfoxide (MeSH D004121)
